Pathway: tetrahydrofolate interconversion
Organism: Arthrobacter sp. (strain FB24)

Class: One-carbon metabolism

Member: Formate--tetrahydrofolate ligase, gene fhs (Arth_2901), UniProt A0JZ10, EC 6.3.4.3
  (6S)-5,6,7,8-tetrahydrofolate + formate + ATP = (6R)-10-formyltetrahydrofolate + ADP + phosphate [RHEA:20221]
  Evidence for the pathway: by sequence model
Member: Bifunctional protein FolD, gene folD (Arth_1116), UniProt A0JTZ0, EC 1.5.1.5, 3.5.4.9
  (6R)-5,10-methylene-5,6,7,8-tetrahydrofolate + NADP(+) = (6R)-5,10-methenyltetrahydrofolate + NADPH [RHEA:22812]
  (6R)-5,10-methenyltetrahydrofolate + H2O = (6R)-10-formyltetrahydrofolate + H(+) [RHEA:23700]
  Function: Catalyzes the oxidation of 5,10-methylenetetrahydrofolate to 5,10-methenyltetrahydrofolate and then the hydrolysis of 5,10-methenyltetrahydrofolate to 10-formyltetrahydrofolate.
  Evidence for the pathway: by sequence model
